gata3 (ZFIN:ZDB-GENE-990415-82)
Organism: Danio rerio
Type: Gene Ontology causal activity model

Annotated activities:
- gata3 acts causally upstream of or within ectodermal placode formation [PMID 20885782]
- gata3 acts causally upstream of or within embryonic neurocranium morphogenesis [PMID 23720234]
- gata3 acts causally upstream of or within tissue regeneration [PMID 23168169]
- gata3 acts causally upstream of or within ventral spinal cord interneuron differentiation [PMID 20610488]
- gata3 acts causally upstream of or within otic placode formation [PMID 23078916]
- gata3 acts causally upstream of or within cardiac muscle tissue regeneration [PMID 23168169]
- gata3 acts causally upstream of or within ectodermal placode development [PMID 25044691]
- gata3 acts causally upstream of or within fin regeneration [PMID 23168169]